MNXR136535: rbs_545

Reaction: salicin (MNXM2561) [side 1] + BglP-EIIBC-phosphate (MNXM8343) [side 2] = salicin-6-phosphate (MNXM3356) [side 2] + BglP-EIIBC (MNXM8342) [side 2]
Not balanced or not checked. Transport between compartments.

The same reaction in each source database:
- ModelSEED rxn11179 (rbs_545): Salicin [inside] + BglP-EIIBC-phosphate [outside] = Salicin-6P [outside] + BglP-EIIBC [outside]
